MNXR130755: reaction in the MetaNetX namespace

Reaction: Succinyl-RRYIKA + SEPPV-NH2 = Succinyl-RRYIKASEPPV-NH2 + H2O
Not balanced or not checked.
EC numbers: 3.4.21

The same reaction in each source database:
- SABIO-RK 11741: H2O + Succinyl-RRYIKASEPPV-NH2 = SEPPV-NH2 + Succinyl-RRYIKA
